# tRNA modification GTPase MnmE (gene MNME, UniProt B4RD04, HMDBP13538)

Organism: Phenylobacterium zucineum HLK1
EC: 3.6.-.-
Specific function: Exhibits a very high intrinsic GTPase hydrolysis rate. Involved in the addition of a carboxymethylaminomethyl (cmnm) group at the wobble position (U34) of certain tRNAs, forming tRNA-cmnm(5)s(2)U34.
Domains: MMR_HSR1 (PF01926), TrmE_N (PF10396), MnmE_helical (PF12631)

## Associated metabolites
Formyltetrahydrofolate

## Gene Ontology
Biological process: tRNA modification
Cellular component: cytoplasm
Molecular function: metal ion binding; GTPase activity; GTP binding

## References
PMID 18700039